GCS1 (SGD:S000002385)
Organism: Saccharomyces cerevisiae S288C
Type: Gene Ontology causal activity model

Annotated activities:
- GCS1 has GTPase activator activity [PMID 15975906]
- GCS1 has actin binding [PMID 10069805]
- GCS1 acts in endoplasmic reticulum to Golgi vesicle-mediated transport [PMID 9927415]
- GCS1 acts in actin filament organization (part of mitotic cell cycle) [PMID 10069805]
- GCS1 acts in retrograde vesicle-mediated transport, Golgi to endoplasmic reticulum [PMID 9927415]
- GCS1 acts in Golgi to plasma membrane protein transport [PMID 16926193]
- GCS1 has zinc ion binding [PMID 30358795]
Other statements:
- GCS1 (located in cytoskeleton) [PMID 10069805]
- GCS1 (located in cytosol) [PMID 26928762]
- GCS1 (located in endosome) [PMID 16452633]
- GCS1 (located in trans-Golgi network) [PMID 16452633]